Organism: Clostridium leptum DSM 753
Source: RegPrecise 3
Regulator type: RNA regulatory element
Size: 3 genes in 1 operons
Method: comparative genomics reconstruction; positions are relative to the first gene's start codon

Regulated operons:
Operon infC-rpmI-rplT
  Element: TACAACAAAGCAGAG... at -79 (score 34.5)
  infC (CLOLEP_03303): Translation initiation factor 3
  rpmI (CLOLEP_03302): LSU ribosomal protein L35p
  rplT (CLOLEP_03301): LSU ribosomal protein L20p

Regulon: L20_leader regulon
Biological process: Ribosome biogenesis
Regulator family: RF00558
Regulog: L20_leader - Clostridiaceae
